Organism: Clostridium bartlettii DSM 16795
Source: RegPrecise 3
Regulator type: RNA regulatory element
Size: 3 genes in 1 operons
Method: comparative genomics reconstruction; positions are relative to the first gene's start codon

Regulated operons:
- rplU-ysxB-rpmA. Element: TTAATAACTGTAATG... at -89 (score 27.7). Genes: rplU (CLOBAR_01486): LSU ribosomal protein L21p; ysxB (CLOBAR_01485): FIG139598: Potential ribosomal protein; rpmA (CLOBAR_01484): LSU ribosomal protein L27p.

Regulon: L21_leader regulon
Biological process: Ribosome biogenesis
Regulator family: RF00559
Regulog: L21_leader - Clostridiaceae
